Relations of Homo sapiens DIABLO in PhosphoSitePlus, through Pathway Commons

DIABLO has its phosphorylation controlled by AKT1 [PMID 24038446, 27251275]; MAPK8 [PMID 21712546, 25310587].